MNXR115933: glutamyl-tRNA reductase

Reaction: (S)-4-amino-5-oxopentanoate + NADP(+) + a tRNAglu = an L-glutamyl-[tRNAGlu] + NADPH
Not balanced or not checked.
Compounds:
- (S)-4-amino-5-oxopentanoate (MNXM1453; chebi:57501), C5H9NO3, charge 0, SMILES [NH3+][C@H](C=O)CCC(=O)[O-]
- NADP(+) (MNXM5; chebi:58349), C21H25N7O17P3, charge -3, SMILES NC(=O)C1=CC=C[N+]([C@@H]2O[C@H](COP(=O)([O-])OP(=O)([O-])OC[C@H]3O[C@@H](N4C=NC5=C4N=CN=C5N)[C@H](OP(=O)([O-])[O-])[C@@H]3O)[C@@H](O)[C@H]2O)=C1
- a tRNAglu (MNXM90886; metacycM:GLT-tRNAs), C28H34N11O21P3*, charge -3, SMILES [*]OP(=O)([O-])OC[C@H]1O[C@@H](N2C=CC(N)=NC2=O)[C@H](O)[C@@H]1OP(=O)([O-])OC[C@H]1O[C@@H](N2C=CC(N)=NC2=O)[C@H](O)[C@@H]1OP(=O)([O-])OC[C@H]1O[C@@H](N2C=NC3=C(N)N=CN=C32)[C@H](O)[C@@H]1O
- an L-glutamyl-[tRNAGlu] (MNXM731033; metacycM:Charged-GLT-tRNAs), C33H41N12O24P3*, charge -3, SMILES [*]OP(=O)([O-])OC[C@H]1O[C@@H](N2C=CC(N)=NC2=O)[C@H](O)[C@@H]1OP(=O)([O-])OC[C@H]1O[C@@H](N2C=CC(N)=NC2=O)[C@H](O)[C@@H]1OP(=O)([O-])OC[C@H]1O[C@@H](N2C=NC3=C(N)N=CN=C32)[C@H](OC(=O)[C@@H]([NH3+])CCC(=O)[O-])[C@@H]1O
- NADPH (MNXM738702; chebi:57783), C21H26N7O17P3, charge -4, SMILES NC(=O)C1=CN([C@@H]2O[C@H](COP(=O)([O-])OP(=O)([O-])OC[C@H]3O[C@@H](N4C=NC5=C4N=CN=C5N)[C@H](OP(=O)([O-])[O-])[C@@H]3O)[C@@H](O)[C@H]2O)C=CC1
EC numbers: 1.2.1.70 (glutamyl-tRNA reductase)

The same reaction in each source database:
- MetaCyc GLUTRNAREDUCT-RXN: (S)-4-amino-5-oxopentanoate + NADP+ + a tRNAglu <= an L-glutamyl-[tRNAGlu] + NADPH + H+
